Organism: Escherichia coli K-12 MG1655
EC: 4.1.1.19
Location: Periplasm
General function: Involved in catalytic activity
Specific function: Catalyzes the biosynthesis of agmatine from arginine

## Reactions
L-Arginine => Agmatine + Carbon dioxide (PMID 22102590)

## Metabolites
Agmatine; Carbon dioxide; Hydrogen ion; L-Arginine

## Gene Ontology
Function: arginine decarboxylase activity; carbon-carbon lyase activity; carboxy-lyase activity; catalytic activity; lyase activity
Process: arginine catabolic process; arginine metabolic process; cellular amino acid and derivative metabolic process; cellular amino acid derivative metabolic process; cellular amino acid metabolic process; cellular biogenic amine metabolic process; cellular metabolic process; glutamine family amino acid metabolic process; metabolic process; polyamine biosynthetic process; polyamine metabolic process; spermidine biosynthetic process

## References
PMID 9278503, PMID 16738553, PMID 2198270, PMID 1310091, PMID 4571773

Protein: Biosynthetic arginine decarboxylase (speA, b2938, UniProt P21170); also called ADC